MNXR184250: reaction in the MetaNetX namespace

Reaction: bromophene (MNXM103287) + 2 Oxidized-ferredoxins (MNXM588581) + 2 H2O (WATER) = 2 H(+) (MNXM1) + 2 2,4-dibromophenol (MNXM34511) + 2 Reduced-ferredoxins (MNXM681091) + O2 (MNXM735438)
Mass and charge balanced.
EC numbers: 1.14.19.M18

The same reaction in each source database:
- ModelSEED rxn41792: O2 + H+ + 2 2,4-Dibromophenol + 2 Reduced-ferredoxins = 2 H2O + 2 Oxidized-ferredoxins + 3,3',5,5'-tetrabromo-2,2'-biphenyldiol
